Caption: PCP metabolic pathway in S. chlorophenolicum ATCC 39723. PCP is converted to II (tetrachloro-p-benzoquinone), TeCH (tetrachloro-p-hydroquinone), TriCH (trichloro-p-hydroquinone), DiCH (2,6-dichloro-p-hydroquinone), VI (2-chloromaleylacetate), maleylacetate, and 3-oxoadipate. PcpB, PCP 4-monooxygenase; PcpD, quinone reductase; PcpC, TeCH reductive dehalogenase; PcpC-ox, oxidatively damaged PcpC; PcpF, GS-HQR; PcpA, DiCH 1,2-dioxygenase; PcpE, (chloro)maleylacetate reductase.
Paper: S-glutathionyl-(chloro)hydroquinone reductases: a new class of glutathione transferases functioning as oxidoreductases. Sara M. Belchik, et al. Drug Metab Rev. ;43(2):307-316. PMC3233476, F1
Pathway figure: PCP metabolic pathway in S
